Alternate Carbon Metabolism in Escherichia coli ATCC 8739
Subsystem of iEC1349_Crooks, a genome-scale metabolic model of Escherichia coli ATCC 8739. It holds 198 reactions and 176 genes.
The model file names no subsystems; reactions are grouped by the subsystem or pathway that their identifiers have in BiGG, VMH, KEGG or MetaCyc, so a group may be only a fragment of its pathway.

reaction | equation | compartment | EC | gene rule | PMID
3-hydroxycinnamate hydroxylase | 3-hydroxycinnamic acid + H+ + NADH + O2 => 2,3-dihydroxicinnamic acid + H2O + NAD+ | cytosol | 1.14.13.127 | mhpA [ECOLC_RS17610] | -
2,3-dihydroxycinnamate 1,2-dioxygenase | 2,3-dihydroxicinnamic acid + O2 => H+ + 2-hydroxy-6-ketononatrienedioate | cytosol | 1.13.11.16 | mhpB [ECOLC_RS17605] | -
2-hydroxy-6-ketononotrienedioate hydrolase | H2O + 2-hydroxy-6-ketononatrienedioate => Fumarate + H+ + 2-Oxopent-4-enoate | cytosol | 3.7.1.14 | ECOLC_RS17600 | -
2-oxopent-4-enoate hydratase | H2O + 2-Oxopent-4-enoate => 4-Hydroxy-2-oxopentanoate | cytosol | 4.2.1.80 | ECOLC_RS17595 | -
4-hydroxy-2-oxopentanoate aldolase | 4-Hydroxy-2-oxopentanoate => Acetaldehyde + Pyruvate | cytosol | 4.1.3.39, 4.1.2.n4 | ECOLC_RS17585 | -
Aldehyde dehydrogenase (acetaldehyde, NAD) | Acetaldehyde + H2O + NAD+ => Acetate + 2 H+ + NADH | cytosol | 1.2.1.3, 1.2.1.5 | ECOLC_RS12450 | -
Aldehyde dehydrogenase (acetaldehyde, NADP) | Acetaldehyde + H2O + NADP+ => Acetate + 2 H+ + NADPH | cytosol | 1.2.1.4, 1.2.1.-, 1.2.1.5 | ECOLC_RS00650 | -
2-dehydro-3-deoxy-6-phosphogalactonate aldolase | 2-Dehydro-3-deoxy-D-galactonate 6-phosphate <=> Glyceraldehyde 3-phosphate + Pyruvate | cytosol | 4.1.2.21, 4.1.2.55 | ECOLC_RS00055 | -
Tagatose-bisphosphate aldolase | D-Tagatose 1,6-biphosphate <=> Dihydroxyacetone phosphate + Glyceraldehyde 3-phosphate | cytosol | 4.1.2.40 | (ECOLC_RS03015 and ECOLC_RS02980) or (ECOLC_RS08305 and ECOLC_RS08300) | -
L-fuculose 1-phosphate aldolase | L-Fuculose 1-phosphate <=> Dihydroxyacetone phosphate + L-Lactaldehyde | cytosol | 4.1.2.17 | ECOLC_RS05195 or ECOLC_RS04880 | -
Glycerol-3-phosphate dehydrogenase (NADP) | Glycerol 3-phosphate + NADP+ <=> Dihydroxyacetone phosphate + H+ + NADPH | cytosol | 1.1.1.94 | ECOLC_RS00530 | -
Rhamnulose-1-phosphate aldolase | L-Rhamnulose 1-phosphate <=> Dihydroxyacetone phosphate + L-Lactaldehyde | cytosol | 4.1.2.19 | ECOLC_RS22175 | -
Lactaldehyde dehydrogenase | H2O + L-Lactaldehyde + NAD+ => 2 H+ + L-Lactate + NADH | cytosol | 1.2.1.22 | ECOLC_RS12015 | -
Lacaldehyde reductase (S-propane-1,2-diol forming) | H+ + L-Lactaldehyde + NADH <=> (S)-Propane-1,2-diol + NAD+ | cytosol | 1.1.1.77 | ECOLC_RS04885 | -
Methylisocitrate lyase | Methylisocitrate <=> Pyruvate + Succinate | cytosol | 4.1.3.30 | ECOLC_RS17685 | -
Propanoyl-CoA: succinate CoA-transferase | Propanoyl-CoA + Succinate => Propionate (n-C3:0) + Succinyl-CoA | cytosol | 2.8.3.1 | ECOLC_RS04210 | -
Acetate-CoA ligase (ADP-forming) | ATP + CoA + Propionate (n-C3:0) => ADP + Phosphate + Propanoyl-CoA | cytosol | 6.2.1.13 | ECOLC_RS21285 | -
Phosphate acetyltransferase | Phosphate + Propanoyl-CoA => CoA + Propanoyl phosphate | cytosol | 2.3.1.8, 2.3.1.222 | ECOLC_RS07275 | -
Propionate kinase | ADP + Propanoyl phosphate <=> ATP + Propionate (n-C3:0) | cytosol | 2.7.2.15 | ECOLC_RS03095 | -
2-methylcitrate synthase | H2O + Oxaloacetate + Propanoyl-CoA => 2-Methylcitrate + CoA + H+ | cytosol | 2.3.3.5 | ECOLC_RS17680 | -
2-methylcitrate dehydratase | 2-Methylcitrate => Cis-2-Methylaconitate + H2O | cytosol | 4.2.1.79 | ECOLC_RS17675 | -
2-methylisocitrate dehydratase | Cis-2-Methylaconitate + H2O <=> Methylisocitrate | cytosol | 4.2.1.99 | ECOLC_RS19015 | -
2-methylisocitrate dehydratase | Cis-2-Methylaconitate + H2O => Methylisocitrate | cytosol | 4.2.1.99 | ECOLC_RS19015 | -
Methylmalonyl-CoA mutase | Succinyl-CoA => (R)-Methylmalonyl-CoA | cytosol | 5.4.99.2 | ECOLC_RS04225 | -
Methylmalonyl-CoA epimerase | (R)-Methylmalonyl-CoA <=> (S)-Methylmalonyl-CoA | cytosol | 5.1.99.1 | - | -
Methylmalonyl-CoA decarboxylase | H+ + (S)-Methylmalonyl-CoA => CO2 + Propanoyl-CoA | cytosol | 4.1.1.9, 4.1.1.41 | ECOLC_RS04215 | -
Methylmalonyl-CoA mutase | Succinyl-CoA => (S)-Methylmalonyl-CoA | cytosol | - | ECOLC_RS04225 | -
3-(3-hydroxy-phenyl)propionate hydroxylase | 3-(3-hydroxy-phenyl)propionate + H+ + NADH + O2 => 3-(2,3-Dihydroxyphenyl)propanoate + H2O + NAD+ | cytosol | 1.14.13.127 | mhpA [ECOLC_RS17610] | -
2,3-dihydroxypheylpropionate 1,2-dioxygenase | 3-(2,3-Dihydroxyphenyl)propanoate + O2 => H+ + 2-Hydroxy-6-oxonona-2,4-diene-1,9-dioate | cytosol | 1.13.11.16 | mhpB [ECOLC_RS17605] | -
2-hydroxy-6-ketonona-2,4-dienedioic acid hydrolase | H2O + 2-Hydroxy-6-oxonona-2,4-diene-1,9-dioate => H+ + 2-Oxopent-4-enoate + Succinate | cytosol | 3.7.1.14 | ECOLC_RS17600 | -
Arbutin 6-phosphate glucohydrolase | Arbutin 6-phosphate + H2O => D-Glucose 6-phosphate + Hydroquinone | cytosol | 3.2.1.86 | ECOLC_RS04300 | -
Fructoselysine phosphate deglycase | Fructoselysine Phosphate + H2O <=> D-Glucose 6-phosphate + L-Lysine | cytosol | - | frlB [ECOLC_RS01810] | -
Phosphoglucomutase | D-Glucose 1-phosphate <=> D-Glucose 6-phosphate | cytosol | 5.4.2.2, 5.4.2.8, 5.4.2.5 | ECOLC_RS05445 or ECOLC_RS15950 | -
Alpha,alpha-trehalose-phosphate synthase (UDP-forming) | D-Glucose 6-phosphate + UDPglucose => H+ + Alpha,alpha'-Trehalose 6-phosphate + UDP | cytosol | 2.4.1.15 | ECOLC_RS09340 | -
Trehalose-6-phosphate hydrolase | H2O + Alpha,alpha'-Trehalose 6-phosphate => D-Glucose 6-phosphate + D-Glucose | cytosol | 3.2.1.93, 3.2.1.122 | ECOLC_RS20290 | -
D-glucose O-acetyltransferase | Acetyl-CoA + D-Glucose <=> 6-Acetyl-D-glucose + CoA | cytosol | 2.3.1.79 | ECOLC_RS16975 | -
Xylose isomerase | D-Glucose <=> D-Fructose | cytosol | 5.3.1.5 | ECOLC_RS00775 | -
Hexokinase (D-fructose:ATP) | ATP + D-Fructose => ADP + D-Fructose 6-phosphate + H+ | cytosol | 2.7.1.1, 2.7.1.4 | ECOLC_RS17395 | -
Allulose 6-phosphate epimerase | Allulose 6-phosphate <=> D-Fructose 6-phosphate | cytosol | 5.1.3.- | ECOLC_RS21195 | -
D-fructose 6-phosphate phosphatase | D-Fructose 6-phosphate + H2O => D-Fructose + Phosphate | cytosol | - | ECOLC_RS15135 | -
Mannitol-1-phosphate 5-dehydrogenase | D-Mannitol 1-phosphate + NAD+ <=> D-Fructose 6-phosphate + H+ + NADH | cytosol | 1.1.1.17 | ECOLC_RS00585 | -
Mannose-6-phosphate isomerase | D-Mannose 6-phosphate <=> D-Fructose 6-phosphate | cytosol | 5.3.1.8 | ECOLC_RS10835 | -
Sorbitol-6-phosphate dehydrogenase | NAD+ + D-Sorbitol 6-phosphate <=> D-Fructose 6-phosphate + H+ + NADH | cytosol | 1.1.1.140 | ECOLC_RS05365 | -
Trehalose-phosphatase | H2O + Alpha,alpha'-Trehalose 6-phosphate => Phosphate + Trehalose | cytosol | 3.1.3.12 | ECOLC_RS09335 | -
Alpha,alpha-trehalase | H2O + Trehalose => 2 D-Glucose | cytosol | 3.2.1.28 | treF [ECOLC_RS01040] | -
Alpha-amylase | 1,4-alpha-D-glucan => Maltohexaose | cytosol | - | ECOLC_RS09180 | -
Amylomaltase (maltohexaose) | Maltose + Maltohexaose => D-Glucose + Maltoheptaose | cytosol | 2.4.1.25 | ECOLC_RS01585 | -
Maltodextrin phosphorylase (maltoheptaose) | Maltoheptaose + Phosphate <=> D-Glucose 1-phosphate + Maltohexaose | cytosol | 2.4.1.1 | ECOLC_RS01580 | -
Maltodextrin phosphorylase (maltopentaose) | Maltopentaose + Phosphate <=> D-Glucose 1-phosphate + Maltotetraose | cytosol | 2.4.1.1 | ECOLC_RS01580 | -
Maltodextrin phosphorylase (maltohexaose) | Maltohexaose + Phosphate <=> D-Glucose 1-phosphate + Maltopentaose | cytosol | 2.4.1.1 | ECOLC_RS01580 | -
UDPglucose--hexose-1-phosphate uridylyltransferase | Alpha-D-Galactose 1-phosphate + UDPglucose <=> D-Glucose 1-phosphate + UDPgalactose | cytosol | 2.7.7.12 | ECOLC_RS15565 | -
UDPglucose 4-epimerase | UDPglucose <=> UDPgalactose | cytosol | 5.1.3.2 | ECOLC_RS15560 | -
Amylomaltase (maltopentaose) | Maltose + Maltopentaose => D-Glucose + Maltohexaose | cytosol | 2.4.1.25 | ECOLC_RS01585 | -
Maltodextrin glucosidase (maltohexaose) | H2O + Maltohexaose => D-Glucose + Maltopentaose | cytosol | 3.2.1.20 | ECOLC_RS17355 | -
Maltodextrin glucosidase (maltopentaose) | H2O + Maltopentaose => D-Glucose + Maltotetraose | cytosol | 3.2.1.20, 3.2.1.74 | ECOLC_RS17355 | -
Amylomaltase (maltotetraose) | Maltose + Maltotetraose => D-Glucose + Maltopentaose | cytosol | 2.4.1.25 | ECOLC_RS01585 | -
Maltodextrin glucosidase (maltotetraose) | H2O + Maltotetraose => D-Glucose + Maltotriose | cytosol | - | ECOLC_RS17355 | -
Amylomaltase (maltotriose) | Maltose + Maltotriose => D-Glucose + Maltotetraose | cytosol | 2.4.1.25 | ECOLC_RS01585 | -
Maltodextrin glucosidase (maltotriose) | H2O + Maltotriose => D-Glucose + Maltose | cytosol | 3.2.1.20 | ECOLC_RS17355 | -
Maltose O-acetyltransferase | Acetyl-CoA + Maltose <=> Acetyl-maltose + CoA | cytosol | 2.3.1.79 | ECOLC_RS16975 | -
Maltodextrin glucosidase (maltoheptaose) | H2O + Maltoheptaose => D-Glucose + Maltohexaose | cytosol | 3.2.1.20 | ECOLC_RS17355 | -
Alpha-amylase (periplasm) | 1,4-alpha-D-glucan => Maltohexaose | periplasm | - | ECOLC_RS00745 | -
N-Acetylneuraminate lyase | N-Acetylneuraminate => N-Acetyl-D-mannosamine + Pyruvate | cytosol | 4.1.3.3 | ECOLC_RS02560 | -
N-acetyl-D-mannosamine kinase | N-Acetyl-D-mannosamine + ATP => N-Acetyl-D-mannosamine 6-phosphate + ADP + H+ | cytosol | 2.7.1.60 | ECOLC_RS02575 | -
N-acetylmannosamine 6-phosphate epimerase | N-Acetyl-D-mannosamine 6-phosphate <=> N-Acetyl-D-glucosamine 6-phosphate | cytosol | 5.1.3.9 | ECOLC_RS02570 | -
N-acetylglucosamine-6-phosphate deacetylase | N-Acetyl-D-glucosamine 6-phosphate + H2O => Acetate + D-Glucosamine 6-phosphate | cytosol | 3.5.1.25 | ECOLC_RS16015 | -
Glucosamine-6-phosphate deaminase | D-Glucosamine 6-phosphate + H2O => D-Fructose 6-phosphate + Ammonium | cytosol | 3.5.99.6 | ECOLC_RS16010 | -
N-acetylmuramate 6-phosphate hydrolase | N-acetylmuramate 6-phosphate + H2O => N-Acetyl-D-glucosamine 6-phosphate + D-Lactate | cytosol | 4.2.1.126 | ECOLC_RS06710 | -
Arabinose-5-phosphate isomerase | D-Ribulose 5-phosphate <=> D-Arabinose 5-phosphate | cytosol | 5.3.1.13 | ECOLC_RS02675 or ECOLC_RS05350 | -
Adenosine hydrolase | Adenosine + H2O => Adenine + D-Ribose | cytosol | 3.2.2.8, 3.2.2.7, 3.2.2.1 | RihC [rihC] | -
Ribokinase | ATP + D-Ribose => ADP + H+ + Alpha-D-Ribose 5-phosphate | cytosol | 2.7.1.15 | ECOLC_RS22920 | -
Ribose 5-phosphate phosphatase | H2O + Alpha-D-Ribose 5-phosphate => Phosphate + D-Ribose | cytosol | - | ECOLC_RS15135 | -
Phosphopentomutase | Alpha-D-Ribose 1-phosphate <=> Alpha-D-Ribose 5-phosphate | cytosol | 5.4.2.7, 5.4.2.2 | ECOLC_RS01770 or ECOLC_RS19730 | -
Aldehyde dehydrogenase (butanal, NAD) | Butanal + H2O + NAD+ => Butyrate (n-C4:0) + 2 H+ + NADH | cytosol | - | - | -
Acetyl-CoA:butyrate-CoA transferase | Acetyl-CoA + Butyrate (n-C4:0) => Acetate + Butanoyl-CoA | cytosol | 2.8.3.8 | ECOLC_RS07650 and ECOLC_RS07645 | -
Alcohol dehydrogenase (glycerol) | D-Glyceraldehyde + H+ + NADH <=> Glycerol + NAD+ | cytosol | 1.1.1.72, 1.1.1.21 | ECOLC_RS17565 | -
Glycerol kinase | ATP + Glycerol => ADP + Glycerol 3-phosphate + H+ | cytosol | 2.7.1.30 | ECOLC_RS22050 | -
Glycerol-3-phosphatase | Glycerol 3-phosphate + H2O => Glycerol + Phosphate | cytosol | 3.1.3.2, 3.1.3.21 | ECOLC_RS15135 | -
Glycerol dehydrogenase | Glycerol + NAD+ => Dihydroxyacetone + H+ + NADH | cytosol | 1.1.1.6 | gldA [ECOLC_RS21920] | -
Dihydroxyacetone phosphotransferase | Dihydroxyacetone + Phosphoenolpyruvate => Dihydroxyacetone phosphate + Pyruvate | cytosol | 2.7.1.121 | ECOLC_RS13010 and ECOLC_RS13015 and ECOLC_RS13020 and ECOLC_RS06770 and ECOLC_RS06765 | -
Aldehyde dehydrogenase (phenylacetaldehyde, NAD) | H2O + NAD+ + Phenylacetaldehyde <=> 2 H+ + NADH + Phenylacetic acid | cytosol | 1.2.1.5, 1.2.1.39 | ECOLC_RS12155 | -
Phenylacetate-CoA ligase | ATP + CoA + Phenylacetic acid => AMP + Phenylacetyl-CoA + Diphosphate | cytosol | 6.2.1.30 | ECOLC_RS12090 | -
Ring 1,2-phenylacetyl-CoA epoxidase (NADPH) | H+ + NADPH + O2 + Phenylacetyl-CoA => H2O + NADP+ + Ring 1,2-epoxyphenylacetyl-CoA | cytosol | - | ECOLC_RS12140 and ECOLC_RS12135 and ECOLC_RS12130 and ECOLC_RS12125 and ECOLC_RS12120 | -
Ring 1,2-epoxyphenylacetyl-CoA isomerase (oxepin-CoA forming) | Ring 1,2-epoxyphenylacetyl-CoA <=> 2-oxepin-2(3H)-ylideneacetyl-CoA | cytosol | - | ECOLC_RS12110 | -
Oxepin-CoA hydrolase/ 3-oxo-5,6-dehydrosuberyl-CoA semialdehyde dehydrogenase (NADP+) | 2-oxepin-2(3H)-ylideneacetyl-CoA + 2 H2O + NADP+ => 3-oxo-5,6-dehydrosuberyl-CoA + 2 H+ + NADPH | cytosol | - | ECOLC_RS12145 | -
3-oxo-5,6-dehydrosuberyl-CoA thiolase | 3-oxo-5,6-dehydrosuberyl-CoA + CoA => 2,3-dehydroadipyl-CoA + Acetyl-CoA | cytosol | 2.3.1.223 | ECOLC_RS12110 and ECOLC_RS12095 | -
2,3-dehydroadipyl-CoA hydratase | 2,3-dehydroadipyl-CoA + H2O <=> (3S)-3-Hydroxyadipyl-CoA | cytosol | 4.2.1.17 | ECOLC_RS12115 | -
3-hydroxyadipyl-CoA dehydrogenase (NAD+) | (3S)-3-Hydroxyadipyl-CoA + NAD+ <=> H+ + NADH + 3-Oxoadipyl-CoA | cytosol | 1.1.1.35, 1.1.1.157 | ECOLC_RS12105 | -
Acetyl-CoA:acetoacetyl-CoA transferase | Acetoacetate + Acetyl-CoA => Acetoacetyl-CoA + Acetate | cytosol | 2.8.3.9, 2.8.3.8 | ECOLC_RS07650 and ECOLC_RS07645 | -
Acetyl-CoA:hexanoate-CoA transferase | Acetyl-CoA + Hexanoate (n-C6:0) => Acetate + Hexanoyl-CoA (n-C6:0CoA) | cytosol | 2.8.3.8 | ECOLC_RS07650 and ECOLC_RS07645 | -
Aldehyde dehydrogenase (propanal, NADP) | H2O + NADP+ + Propanal => 2 H+ + NADPH + Propionate (n-C3:0) | cytosol | - | ECOLC_RS00650 | -
Allose kinase | D-Allose + ATP => ADP + D-Allose 6-phosphate + H+ | cytosol | 2.7.1.55 | ECOLC_RS21200 | -
Allose 6-phosphate isomerase | D-Allose 6-phosphate <=> Allulose 6-phosphate | cytosol | 5.3.1.6 | ECOLC_RS21170 | -
Altronate hydrolase | D-Altronate => 2-Dehydro-3-deoxy-D-gluconate + H2O | cytosol | 4.2.1.7 | ECOLC_RS03225 | -
2-dehydro-3-deoxygluconokinase | 2-Dehydro-3-deoxy-D-gluconate + ATP => 2-Dehydro-3-deoxy-D-gluconate 6-phosphate + ADP + H+ | cytosol | 2.7.1.45, 2.7.1.178 | ECOLC_RS01000 | -
L-arabinose isomerase | L-Arabinose <=> L-Ribulose | cytosol | 5.3.1.4, 5.3.1.5 | ECOLC_RS19300 | -
L-ribulokinase (L-ribulose) | ATP + L-Ribulose => ADP + H+ + L-Ribulose 5-phosphate | cytosol | 2.7.1.16 | ECOLC_RS19295 | -
L-ribulose-phosphate 4-epimerase | L-Ribulose 5-phosphate <=> D-Xylulose 5-phosphate | cytosol | 5.1.3.4 | araD [ECOLC_RS20520] or ECOLC_RS00680 or ECOLC_RS19305 | -
L-ascorbate 6-phosphate lactonase | L-ascorbate-6-phosphate + H2O => 3-keto-L-gulonate-6-phosphate + H+ | cytosol | 3.1.1.- | ECOLC_RS20550 | -
3-keto-L-gulonate 6-phosphate decarboxylase | 3-keto-L-gulonate-6-phosphate + H+ => CO2 + L-Xylulose 5-phosphate | cytosol | 4.1.1.85 | ulaD [ECOLC_RS20530] or sgbH [ECOLC_RS00690] | -
L-xylulose 5-phosphate 3-epimerase | L-Xylulose 5-phosphate => L-Ribulose 5-phosphate | cytosol | 5.-.-.-, 5.1.3.22 | ECOLC_RS20525 | -
Cytidine hydrolase | Cytidine + H2O => Cytosine + D-Ribose | cytosol | 3.2.2.3, 3.2.2.8 | rihB [ECOLC_RS07955] or ECOLC_RS16125 or RihC [rihC] | -
2,3-diaminopropionate amonnia lyase | 2,3-diaminopropionate + H2O => 2 Ammonium + Pyruvate | cytosol | 4.3.1.15 | ECOLC_RS04455 | -
2,5-diketo-D-gluconate reductase (NADH) | 2,5-diketo-D-gluconate + H+ + NADH => 5-Dehydro-D-gluconate + NAD+ | cytosol | - | ECOLC_RS00845 | -
2,5-diketo-D-gluconate reductase (NADPH) | 2,5-diketo-D-gluconate + H+ + NADPH => 5-Dehydro-D-gluconate + NADP+ | cytosol | 1.1.1.215 | ECOLC_RS00845 | -
2,5-diketo-D-gluconate reductase | 2,5-diketo-D-gluconate + H+ + NADPH => 2-Dehydro-L-gulonate + NADP+ | cytosol | - | ECOLC_RS18565 or ECOLC_RS03630 | -
2-Dehydro-L-gulonate reductase to gluconate (NADH) | 2-Dehydro-L-gulonate + H+ + NADH => D-Gluconate + NAD+ | cytosol | - | ECOLC_RS00845 | -
Gluconokinase | ATP + D-Gluconate => 6-Phospho-D-gluconate + ADP + H+ | cytosol | 2.7.1.12 | Deleted [deleted] or ECOLC_RS01480 | -
Phosphogluconate phosphatase | 6-Phospho-D-gluconate + H2O => D-Gluconate + Phosphate | cytosol | - | ECOLC_RS23105 | -
2-Dehydro-L-gulonate reductase to gluconate (NADPH) | 2-Dehydro-L-gulonate + H+ + NADPH => D-Gluconate + NADP+ | cytosol | - | ECOLC_RS00845 | -
2-dehydro-L-gulonate reductase (NADH) | 2-Dehydro-L-gulonate + H+ + NADH => L-Idonate + NAD+ | cytosol | - | ECOLC_RS00845 | -
2-dehydro-L-gulonate reductase (NADPH) | 2-Dehydro-L-gulonate + H+ + NADPH => L-Idonate + NADP+ | cytosol | - | ECOLC_RS00845 | -
Diacetylchitobiose-6-phosphate hydrolase | Diacetylchitobiose-6-phosphate + H2O => N-Acetyl-D-glucosamine 6-phosphate + N-Acetyl-D-glucosamine | cytosol | - | ECOLC_RS10205 | -
Dihydropteridine reductase | 6,7-Dihydropteridine + 3 H+ + NADPH => NADP+ + 5,6,7,8-tetrahydropteridine | cytosol | 1.5.1.34 | ECOLC_RS16510 | - Closed in the default model.
Dihydropteridine reductase (NADH) | 6,7-Dihydropteridine + 3 H+ + NADH => NAD+ + 5,6,7,8-tetrahydropteridine | cytosol | 1.5.1.34 | ECOLC_RS16510 | - Closed in the default model.
2,3 dioxo-L-gulonate reductase | 2,3-Dioxo-L-gulonate + H+ + NADH => 3-Dehydro-L-gulonate + NAD+ | cytosol | 1.1.1.130 | ECOLC_RS00720 | -
3-keto-L-gulonate kinase | 3-Dehydro-L-gulonate + ATP => 3-keto-L-gulonate-6-phosphate + ADP + H+ | cytosol | 2.7.1.53 | ECOLC_RS00695 | -
D(-)-tartrate dehydratase | D-tartrate => H2O + Oxaloacetate | cytosol | 4.2.1.81 | ECOLC_RS21005 | -
L-fucose isomerase | L-Fucose <=> L-fuculose | cytosol | 5.3.1.3 | ECOLC_RS04870 | -
L-fuculokinase | ATP + L-fuculose => ADP + L-Fuculose 1-phosphate + H+ | cytosol | 2.7.1.51 | ECOLC_RS04865 | -
Galactarate dehydratase | D-Galactarate => 5-Dehydro-4-deoxy-D-glucarate + H2O | cytosol | 4.2.1.42 | ECOLC_RS03035 | -
5-dehydro-4-deoxyglucarate aldolase | 5-Dehydro-4-deoxy-D-glucarate => 2-Hydroxy-3-oxopropanoate + Pyruvate | cytosol | 4.1.2.20 | ECOLC_RS03050 | -
Hydroxypyruvate isomerase | Hydroxypyruvate <=> 2-Hydroxy-3-oxopropanoate | cytosol | 5.3.1.22 | ECOLC_RS16755 | -
Tartronate semialdehyde reductase | 2-Hydroxy-3-oxopropanoate + H+ + NADH <=> (R)-Glycerate + NAD+ | cytosol | 1.1.1.60 | ECOLC_RS16750 or ECOLC_RS03055 | -
L-galactonate oxidoreductase | L-Galactonate + NAD+ => H+ + NADH + D-Tagaturonate | cytosol | 1.1.1. | ECOLC_RS19875 | -
Glucuronate isomerase (D-galacturonate) | D-Galacturonate <=> D-Tagaturonate | cytosol | 5.3.1.12 | ECOLC_RS03220 | -
Tagaturonate reductase | D-Altronate + NAD+ <=> H+ + NADH + D-Tagaturonate | cytosol | 1.1.1.58 | ECOLC_RS11455 | -
Galactonate dehydratase | D-Galactonate => 2-Dehydro-3-deoxy-D-galactonate + H2O | cytosol | 4.2.1.140, 4.2.1.6 | ECOLC_RS00060 | -
2-dehydro-3-deoxygalactonokinase | 2-Dehydro-3-deoxy-D-galactonate + ATP => 2-Dehydro-3-deoxy-D-galactonate 6-phosphate + ADP + H+ | cytosol | 2.7.1.58, 2.7.1.178 | ECOLC_RS00050 | -
Beta-fructofuranosidase | H2O + Sucrose 6-phosphate => D-Fructose + D-Glucose 6-phosphate | cytosol | 3.2.1.26 | - | -
Glycerol-2-phosphate phosphatase | Glycerol 2-phosphate + H2O => Glycerol + Phosphate | cytosol | 3.1.3.19 | ECOLC_RS06155 | -
Glycerol 2-phosphate phosphatase (periplasmic) | Glycerol 2-phosphate + H2O => Glycerol + Phosphate | periplasm | 3.1.3.19 | ECOLC_RS21355 | -
Aldose-1-epimerase | Beta D-Galactose => D-Galactose | periplasm | 5.1.3.3 | galM [ECOLC_RS15575] | -
A-galactosidase (melibiose) | H2O + Melibiose => D-Galactose + D-Glucose | cytosol | 3.2.1.22 | ECOLC_RS21020 | -
Galactokinase | ATP + D-Galactose <=> ADP + Alpha-D-Galactose 1-phosphate + H+ | cytosol | 2.7.1.6 | ECOLC_RS08535 or ECOLC_RS15570 | -
Glucarate dehydratase | D-Glucarate => 5-Dehydro-4-deoxy-D-glucarate + H2O | cytosol | 4.2.1.40 | ECOLC_RS04945 or ECOLC_RS04950 | -
Galactitol-1-phosphate dehydrogenase | Galactitol 1-phosphate + NAD+ <=> H+ + NADH + D-Tagatose 6-phosphate | cytosol | 1.1.1.251 | ECOLC_RS08325 | -
Phosphofructokinase | ATP + D-Tagatose 6-phosphate => ADP + H+ + D-Tagatose 1,6-biphosphate | cytosol | 2.7.1.11, 2.7.1.144, 2.7.1.56 | ECOLC_RS22100 | -
Glucuronate isomerase (D-glucuronate) | D-Glucuronate <=> D-Fructuronate | cytosol | 5.3.1.12 | ECOLC_RS03220 | -
Mannonate oxidoreductase | D-Mannonate + NAD+ <=> D-Fructuronate + H+ + NADH | cytosol | 1.1.1.57 | ECOLC_RS20120 | -
Hydroxypyruvate reductase (NADH) | H+ + Hydroxypyruvate + NADH => (R)-Glycerate + NAD+ | cytosol | 1.1.1.26, 1.1.1.29, 1.1.1.81 | ECOLC_RS13770 or ECOLC_RS00845 | -
Hydroxypyruvate reductase (NADPH) | H+ + Hydroxypyruvate + NADPH => (R)-Glycerate + NADP+ | cytosol | 1.1.1.79, 1.1.1.81 | ECOLC_RS13770 or ECOLC_RS00845 | -
B-galactosidase | H2O + Lactose => D-Galactose + D-Glucose | cytosol | 3.2.1.23, 3.2.1.108 | lacZ [ECOLC_RS17625] | -
Fructose-1-phosphate kinase | ATP + D-Fructose 1-phosphate => ADP + D-Fructose 1,6-bisphosphate + H+ | cytosol | 2.7.1.56 | ECOLC_RS07925 | -
B-galactosidase | H2O + Lactose => D-Galactose + D-Glucose | periplasm | 3.2.1.23, 3.2.1.108 | ECOLC_RS08115 | -
Fructoselysine 3-epimerase | Psicoselysine <=> Fructoselysine | cytosol | - | ECOLC_RS01805 | -
Fructoselysine Kinase | ATP + Fructoselysine => ADP + Fructoselysine Phosphate + H+ | cytosol | - | ECOLC_RS01800 | -
Malate decarboxylating oxidoreductase (decarboxylating) | D-Malate + NAD+ => CO2 + NADH + Pyruvate | cytosol | 1.1.1.83 | ECOLC_RS09855 | -
2-O-alpha-mannosyl-6-phosphate-D-glycerate hydrolase | H2O + 2(alpha-D-Mannosyl-6-phosphate)-D-glycerate => (R)-Glycerate + D-Mannose 6-phosphate | cytosol | 3.2.1.170 | ECOLC_RS15710 | -
Mannose 6-phosphate phosphatase | H2O + D-Mannose 6-phosphate => D-Mannose + Phosphate | cytosol | - | ECOLC_RS15135 | -
Hexokinase (D-mannose:ATP) | ATP + D-Mannose => ADP + H+ + D-Mannose 6-phosphate | cytosol | 2.7.1.1, 2.7.1.7 | - | -
Phosphomannomutase | D-Mannose 1-phosphate <=> D-Mannose 6-phosphate | cytosol | 5.4.2.8 | ECOLC_RS08520 | -
2-Oxobutanoate formate lyase | 2-Oxobutanoate + CoA => Formate + Propanoyl-CoA | cytosol | 2.3.1.54 | ((pflA [ECOLC_RS14470] and ECOLC_RS14465) and ECOLC_RS05900) or (pflA [ECOLC_RS14470] and ECOLC_RS14465) or (pflA [ECOLC_RS14470] and ECOLC_RS03100) | -
Formyl-CoA Transferase | Formyl-CoA(4-) + Oxalate <=> Formate + Oxalyl-CoA | cytosol | 2.8.3.16 | ECOLC_RS06970 | -
Oxalyl-CoA decarboxylase | H+ + Oxalyl-CoA => CO2 + Formyl-CoA(4-) | cytosol | 4.1.1.8 | ECOLC_RS06975 | -
Phytase (periplasm) | 6 H2O + Myo-Inositol hexakisphosphate => Myo-Inositol + 6 Phosphate | periplasm | - | ECOLC_RS14045 | -
Phosphoglycolate phosphatase | 2-Phosphoglycolate + H2O => Glycolate + Phosphate | cytosol | 3.1.3.18 | ECOLC_RS01745 | -
Glycolate oxidase | 2-Demethylmenaquinone 8 + Glycolate => 2-Demethylmenaquinol 8 + Glyoxylate | cytosol | - | ECOLC_RS03830 and ECOLC_RS03840 and ECOLC_RS03835 | -
Glycolate oxidase | Glycolate + Ubiquinone-8 => Glyoxylate + Ubiquinol-8 | cytosol | - | ECOLC_RS03830 and ECOLC_RS03840 and ECOLC_RS03835 | -
Glycolate oxidase | Glycolate + Menaquinone 8 => Glyoxylate + Menaquinol 8 | cytosol | - | ECOLC_RS03830 and ECOLC_RS03840 and ECOLC_RS03835 | -
Phenylpropanoate Dioxygenase | H+ + NADH + O2 + Phenylpropanoate => Cis-3-(3-carboxyethyl)-3,5-cyclohexadiene-1,2-diol + NAD+ | cytosol | 1.14.12.19 | ECOLC_RS06130 and ECOLC_RS06125 and ECOLC_RS06120 and ECOLC_RS06110 | -
2,3-dihydroxyphenylpropionate dehydrogenase | Cis-3-(3-carboxyethyl)-3,5-cyclohexadiene-1,2-diol + NAD+ => 3-(2,3-Dihydroxyphenyl)propanoate + H+ + NADH | cytosol | 1.3.1.87 | ECOLC_RS06115 | -
Ribose 1-phosphokinase | ATP + Alpha-D-Ribose 1-phosphate => ADP + H+ + D-Ribose 1,5-bisphosphate | cytosol | - | - | -
Ribose-1,5-bisphosphokinase | ATP + D-Ribose 1,5-bisphosphate => ADP + 5-Phospho-alpha-D-ribose 1-diphosphate | cytosol | 2.7.4.23 | ECOLC_RS21150 | -
Phosphopentomutase 2 (deoxyribose) | 2-Deoxy-D-ribose 1-phosphate <=> 2-Deoxy-D-ribose 5-phosphate | cytosol | 5.4.2.7 | ECOLC_RS19730 | -
Deoxyribose-phosphate aldolase | 2-Deoxy-D-ribose 5-phosphate => Acetaldehyde + Glyceraldehyde 3-phosphate | cytosol | 4.1.2.4 | ECOLC_RS19740 | -
Ribose 5-phosphate phosphatase | H2O + Alpha-D-Ribose 5-phosphate => Phosphate + D-Ribose | periplasm | - | ECOLC_RS21355 | -
L-rhamnose isomerase | L-Rhamnose <=> L-Rhamnulose | cytosol | 5.3.1.14 | ECOLC_RS22170 | -
Rhamnulokinase | ATP + L-Rhamnulose => ADP + H+ + L-Rhamnulose 1-phosphate | cytosol | 2.7.1.5 | ECOLC_RS22165 | -
L(+)-tartrate dehydratase | L-tartrate => H2O + Oxaloacetate | cytosol | 4.2.1.32 | ECOLC_RS03380 and ECOLC_RS03375 | -
Taurine dioxygenase | 2-Oxoglutarate + O2 + Taurine => Aminoacetaldehyde + CO2 + H+ + Sulfite + Succinate | cytosol | 1.14.11.17 | ECOLC_RS17520 | -
Uridine hydrolase | H2O + Uridine => D-Ribose + Uracil | cytosol | 3.2.2.3 | rihB [ECOLC_RS07955] or ECOLC_RS16125 or RihC [rihC] | -
UDP-N-acetyl-D-galactosamine pyrophosphohydrolase (periplasm) | H2O + UDP-N-acetyl-D-galactosamine => N-Acetyl-D-galactosamine 1-phosphate + 2 H+ + UMP | periplasm | 3.6.1.45 | ushA [ECOLC_RS16865] | -
N-acetyl-D-galactosamine 1-phosphatase (periplasm) | N-Acetyl-D-galactosamine 1-phosphate + H2O => N-Acetyl-D-galactosamine + Phosphate | periplasm | 3.1.3.10 | - | -
UDP-N-acetyl-D-glucosamine pyrophosphohydrolase (periplasm) | H2O + UDP-N-acetyl-D-glucosamine => N-Acetyl-D-glucosamine 1-phosphate + 2 H+ + UMP | periplasm | 3.6.1.45 | ushA [ECOLC_RS16865] | -
N-acetyl-D-glucosamine 1-phosphatase (periplasm) | N-Acetyl-D-glucosamine 1-phosphate + H2O => N-Acetyl-D-glucosamine + Phosphate | periplasm | 3.1.3.10 | - | -
UDPglucose pyrophosphohydrolase | H2O + UDPglucose => D-Glucose 1-phosphate + 2 H+ + UMP | periplasm | 3.6.1.8, 3.6.1.45, 3.6.1.9 | ushA [ECOLC_RS16865] | -
UDPgalactose pyrophosphohydrolase | H2O + UDPgalactose => Alpha-D-Galactose 1-phosphate + 2 H+ + UMP | periplasm | 3.6.1.45 | ushA [ECOLC_RS16865] | -
D-galactose 1-phosphatase | Alpha-D-Galactose 1-phosphate + H2O => D-Galactose + Phosphate | periplasm | 3.1.3.94 | ECOLC_RS13935 | -
UDP-D-glucuronate pyrophosphohydrolase (periplasm) | H2O + UDP-D-glucuronate => D-Glucuronate 1-phosphate + 2 H+ + UMP | periplasm | - | ushA [ECOLC_RS16865] | -
Glucuronate 1-phosphate phosphatase (periplasm) | D-Glucuronate 1-phosphate + H2O => D-Glucuronate + Phosphate | periplasm | - | - | -
Alpha,alpha-trehalase (periplasm) | H2O + Trehalose => 2 D-Glucose | periplasm | 3.2.1.28 | treA [ECOLC_RS13025] | -
Ureidoglycolate dehydrogenase | NAD+ + (-)-Ureidoglycolate => H+ + NADH + Oxalureate | cytosol | 1.1.1.154, 1.1.1.350 | ECOLC_RS16705 | -
Xylose isomerase | D-Xylose <=> D-Xylulose | cytosol | 5.3.1.5 | ECOLC_RS00775 | -
Xylulokinase | ATP + D-Xylulose => ADP + H+ + D-Xylulose 5-phosphate | cytosol | 2.7.1.17 | ECOLC_RS19295 or ECOLC_RS00780 | -
L-fucose isomerase | D Arabinose <=> D-Ribulose | cytosol | 5.3.1.3 | ECOLC_RS04870 | -
2-dehydro-D-gluconate reductase (NADH) | 2-Dehydro-D-gluconate + H+ + NADH => D-Gluconate + NAD+ | cytosol | - | ECOLC_RS00845 | -
2-dehydro-D-gluconate reductase (NADPH) | 2-Dehydro-D-gluconate + H+ + NADPH => D-Gluconate + NADP+ | cytosol | 1.1.1.215 | ECOLC_RS00845 | -
Aldehyde dehydrogenase (phenylacetaldehyde, NAD) | H2O + NAD+ + Phenylacetaldehyde => 2 H+ + NADH + Phenylacetic acid | cytosol | 1.2.1.5, 1.2.1.39 | ECOLC_RS12155 | -
Cinnamate dioxygenase | Trans-Cinnamate + H+ + NADH + O2 => Cis-3-(3-carboxyethenyl)-3,5-cyclohexadiene-1,2-diol + NAD+ | cytosol | 1.14.12.19 | ECOLC_RS06130 and ECOLC_RS06125 and ECOLC_RS06120 and ECOLC_RS06110 | -
2,3-dihydroxycinnamate dehydrogenase | Cis-3-(3-carboxyethenyl)-3,5-cyclohexadiene-1,2-diol + NAD+ => 2,3-dihydroxicinnamic acid + H+ + NADH | cytosol | 1.3.1.87 | ECOLC_RS06115 | -
D-mannonate hydrolyase | D-Mannonate => 2-Dehydro-3-deoxy-D-gluconate + H2O | cytosol | 4.2.1.8 | ECOLC_RS20125 | -
Lyxose isomerase | L-Lyxose => L-Xylulose | cytosol | 5.3.1.- | ECOLC_RS22170 | -
L-xylulokinase | ATP + L-Xylulose => ADP + H+ + L-Xylulose 5-phosphate | cytosol | 2.7.1.53 | ECOLC_RS19295 or ECOLC_RS00695 | -
Gamma-glutamyl-gamma aminobutyric acid dehydrogenase | Gamma-glutamyl-gamma-butyraldehyde + H2O + NADP+ <=> Gamma-glutamyl-gamma aminobutyric acid + 2 H+ + NADPH | cytosol | 1.2.1.- | ECOLC_RS12450 | -
Gamma-glutamyl-gamma-aminobutyric acid hydrolase | Gamma-glutamyl-gamma aminobutyric acid + H2O => 4-Aminobutanoate + L-Glutamate | cytosol | 3.5.1.94 | puuD [ECOLC_RS12460] | -
Gamma glutamyl putrescine synthase | ATP + L-Glutamate + Putrescine => ADP + Gamma-glutamyl-putrescine + H+ + Phosphate | cytosol | 6.3.1.11 | ECOLC_RS12465 | -
Gamma glutamyl putrescine oxidase | Gamma-glutamyl-putrescine + H2O + O2 => Gamma-glutamyl-gamma-butyraldehyde + Hydrogen peroxide + Ammonium | cytosol | - | ECOLC_RS12445 | -

Genes: ECOLC_RS00845, mhpA, ECOLC_RS04300, ECOLC_RS00695, ECOLC_RS09180, ECOLC_RS00745, ECOLC_RS07650, ECOLC_RS07645, ECOLC_RS02560, ECOLC_RS21285, ECOLC_RS06710, ECOLC_RS02675, ECOLC_RS05350, RihC, ECOLC_RS17565, ECOLC_RS12450, ECOLC_RS12155, ECOLC_RS00650, ECOLC_RS21200, ECOLC_RS21170, ECOLC_RS21195, ECOLC_RS16015, ECOLC_RS03225, ECOLC_RS01585, ECOLC_RS02570, ECOLC_RS02575, ECOLC_RS19300, ECOLC_RS20550, ECOLC_RS13010, ECOLC_RS13015, ECOLC_RS13020, ECOLC_RS06770, ECOLC_RS06765, rihB, ECOLC_RS16125, ECOLC_RS04455, ECOLC_RS18565, ECOLC_RS03630, ECOLC_RS06115, ECOLC_RS10205, ECOLC_RS00050, ECOLC_RS16510, ECOLC_RS01000, ECOLC_RS12115, ECOLC_RS00055, mhpB, ECOLC_RS00720, ECOLC_RS19740, ECOLC_RS21005, ECOLC_RS04865, ECOLC_RS15135, ECOLC_RS04870, ECOLC_RS05195, ECOLC_RS04880, ECOLC_RS03035, ECOLC_RS19875, ECOLC_RS00530, ECOLC_RS00060, ECOLC_RS13935, ECOLC_RS06155, ECOLC_RS21355, ECOLC_RS12445, puuD, ECOLC_RS12465, ECOLC_RS16010, ECOLC_RS16975, ECOLC_RS08535, ECOLC_RS15570, galM, ECOLC_RS21020, ECOLC_RS03050, ECOLC_RS04945, ECOLC_RS04950, ECOLC_RS03830, ECOLC_RS03840, ECOLC_RS03835, ECOLC_RS22050, ECOLC_RS08325, gldA, Deleted, ECOLC_RS01480, ECOLC_RS06970, ECOLC_RS17600, ECOLC_RS03220, ECOLC_RS13770, ECOLC_RS12105, ECOLC_RS17395, ECOLC_RS17585, ECOLC_RS16755, lacZ, ECOLC_RS07925, ECOLC_RS12015, ulaD, sgbH, ECOLC_RS08115, ECOLC_RS04885, frlB, ECOLC_RS01805, ECOLC_RS01800, ECOLC_RS00585, ECOLC_RS09855, ECOLC_RS10835, ECOLC_RS20120, ECOLC_RS15710, ECOLC_RS19015, ECOLC_RS01580, ECOLC_RS12140, ECOLC_RS12135, ECOLC_RS12130, ECOLC_RS12125, ECOLC_RS12120, pflA, ECOLC_RS14465, ECOLC_RS05900, ECOLC_RS03100, ECOLC_RS12090, ECOLC_RS17595, ECOLC_RS06975, ECOLC_RS12145, ECOLC_RS12110, ECOLC_RS12095, ECOLC_RS14045, ECOLC_RS22100, ECOLC_RS01745, ECOLC_RS05445, ECOLC_RS15950, ECOLC_RS03095, ECOLC_RS06130, ECOLC_RS06125, ECOLC_RS06120, ECOLC_RS06110, ECOLC_RS08520, ECOLC_RS04210, ECOLC_RS19730, ECOLC_RS01770, ECOLC_RS07275, ECOLC_RS21150, ECOLC_RS22170, ECOLC_RS22165, ECOLC_RS22920, ECOLC_RS19295, araD, ECOLC_RS00680, ECOLC_RS19305, ECOLC_RS22175, ECOLC_RS05365, ECOLC_RS11455, ECOLC_RS03380, ECOLC_RS03375, ECOLC_RS17520, ECOLC_RS03015, ECOLC_RS02980, ECOLC_RS08305, ECOLC_RS08300, ECOLC_RS16750, ECOLC_RS03055, ECOLC_RS15565, treF, ushA, ECOLC_RS00780, ECOLC_RS20290, ECOLC_RS09335, ECOLC_RS09340, treA, ECOLC_RS15560, ECOLC_RS16705, ECOLC_RS20525, ECOLC_RS00775, ECOLC_RS23105, ECOLC_RS04225, ECOLC_RS17355, ECOLC_RS04215, ECOLC_RS20125, ECOLC_RS17675, ECOLC_RS17685, ECOLC_RS17680